probable short-chain dehydrogenase (PA3507)

Organism: Pseudomonas aeruginosa PAO1
Location: Cytoplasmic
General function: metabolic process
Specific function: oxidoreductase activity

Gene Ontology:
Function: oxidoreductase activity
Process: metabolic process